MNXR145989: Phosphatidylglycerol synthase (n-C16:0)

Reaction: CMP + Phosphatidylglycerophosphate dihexadecanoyl = sn-glycerol 3-phosphate + CDP-1,2-dihexadecanoylglycerol
Not balanced or not checked.
Compounds:
- CMP (MNXM1103302; chebi:60377), C9H12N3O8P, charge -2, SMILES NC1=NC(=O)N([C@@H]2O[C@H](COP(=O)([O-])[O-])[C@@H](O)[C@H]2O)C=C1
- Phosphatidylglycerophosphate dihexadecanoyl (MNXM734046; seedM:cpd15545)
- sn-glycerol 3-phosphate (MNXM66; chebi:57597), C3H7O6P, charge -2, SMILES O=P([O-])([O-])OC[C@H](O)CO
- CDP-1,2-dihexadecanoylglycerol (MNXM734067; seedM:cpd15419)
EC numbers: 2.7.8.5 (CDP-diacylglycerol--glycerol-3-phosphate 1-phosphatidyltransferase)

The same reaction in each source database:
- ModelSEED rxn09111 (Phosphatidylglycerol synthase (n-C16:0); PGSA160): Glycerol-3-phosphate + CDP-1,2-dihexadecanoylglycerol = CMP + Phosphatidylglycerophosphate dihexadecanoyl
